Graphical summary of the anti-inflammatory role of Saccharomyces boulardii against Clostridium perfringens infection in chicken HD11 macrophages
Saccharomyces boulardii attenuates inflammatory response induced by Clostridium perfringens via TLR4/TLR15-MyD8 pathway in HD11 avian macrophages. Baikui Wang, et al. Poult Sci. 2020 Nov;99(11):5356-5365. PMC7647824, F7

Graphical summary of the anti-inflammatory role of Saccharomyces boulardii against Clostridium perfringens infection in chicken HD11 macrophages. S. boulardii induces HD11 macrophages activation to clear C. perfringens and attenuates C. perfringens-induced proinflammatory responses mediated by TLR4/TLR15-MyD88 signaling pathway. Abbreviations: IL, interleukin; iNOS, inducible nitric oxide synthase; JNK, c-Jun N-terminal kinase; MyD88, myeloid differentiation primary response 88; NF-κB p65, nuclear factor kappa-B p65 subunit; PRRs, pattern recognition receptors; TLR, toll like receptor; TNF-α, tumor necrosis factor alpha; TRAF6, TNF receptor associated factor 6.
